CRISPR-associated protein Csc1
KEGG ortholog K19120
Symbol: csc1

Genes in model organisms
* Synechocystis sp. PCC 6803: slr7013
